Compound: Chenodeoxycholoyl-CoA
KEGG compound C05337
Also called: 3alpha,7alpha-Dihydroxy-5beta-cholanoyl-CoA

Properties:
  Formula: C45H74N7O19P3S
  Exact mass: 1141.3973
  Mol weight: 1142.09

Reactions:
  Chenodeoxycholate + CoA <=> Chenodeoxycholoyl-CoA + H2O (R03974, EC 3.1.2.27)
  Propanoyl-CoA + Chenodeoxycholoyl-CoA <=> CoA + 3alpha,7alpha-Dihydroxy-5beta-cholestanoyl-CoA (R04546)
  Propanoyl-CoA + Chenodeoxycholoyl-CoA <=> CoA + 3alpha,7alpha-Dihydroxy-5beta-24-oxocholestanoyl-CoA (R04811, EC 2.3.1.176)
  Chenodeoxycholoyl-CoA + AMP + Diphosphate <=> Chenodeoxycholate + CoA + ATP (R08743, EC 6.2.1.7)
  Chenodeoxycholoyl-CoA + Glycine <=> Glycochenodeoxycholate + CoA (R08744, EC 2.3.1.65)
  Chenodeoxycholoyl-CoA + Taurine <=> Taurochenodeoxycholate + CoA (R08745, EC 2.3.1.65)

Pathways:
  Primary bile acid biosynthesis (map00120)
  Secondary bile acid biosynthesis (map00121)
  Metabolic pathways (map01100)

Modules:
  Bile acid biosynthesis, cholesterol => cholate/chenodeoxycholate (M00104)
  beta-Oxidation, peroxisome, tri/dihydroxycholestanoyl-CoA => choloyl/chenodeoxycholoyl-CoA (M00862)

Classification:
  Lipids > ST  Sterol lipids > ST04 Bile acids and derivatives > ST0401 C24 bile acids, alcohols, and derivatives

Cross-references:
  PubChem: 7715
  ChEBI: 28701
  NIKKAJI: J1.665.314D
